Quinolines
organism not stated, Comparative Toxicogenomics Database, MeSH D011804

Interactions in context:
- Quinolines binds to and results in decreased activity of GPER1 protein (PMID 21984484)
- Quinolines analog binds to and results in decreased activity of PTGER4 protein (PMID 21215624)
